solavetivol + reduced [NADPH--hemoprotein reductase] + O2 = solavetivone + oxidized [NADPH--hemoprotein reductase] + 2 H2O + H(+)
Rhea reaction RHEA:28627

Left side:
- solavetivol: CHEBI:61307; formula C15H24O, charge 0; SMILES C=C(C)[C@@H]1CC[C@@]2(C1)C(C)=C[C@@H](O)C[C@H]2C
- reduced [NADPH--hemoprotein reductase]: GENERIC:11964; reactive part FMNH2 (CHEBI:57618)
- O2 [dioxygen]: CHEBI:15379; formula O2, charge 0; SMILES O=O
Right side:
- solavetivone: CHEBI:9192; formula C15H22O, charge 0; SMILES C=C(C)[C@@H]1CC[C@@]2(C1)C(C)=CC(=O)C[C@H]2C
- oxidized [NADPH--hemoprotein reductase]: GENERIC:11965; reactive part FMN (CHEBI:58210)
- H(+) [hydron]: CHEBI:15378; formula H, charge 1; SMILES [H+]
- 2 x H2O [water]: CHEBI:15377; formula H2O, charge 0; SMILES O
Reaction SMILES (left to right): C=C(C)[C@@H]1CC[C@@]2(C1)C(C)=C[C@@H](O)C[C@H]2C.CC1=C(C)C=C2C(=C1)NC1=C(NC(=O)NC1=O)N2C[C@H](O)[C@H](O)[C@H](O)COP(=O)([O-])[O-].O=O>>C=C(C)[C@@H]1CC[C@@]2(C1)C(C)=CC(=O)C[C@H]2C.CC1=C(C)C=C2C(=C1)/N=C1/C(=O)[N-]C(=O)N=C1N2C[C@H](O)[C@H](O)[C@H](O)COP(=O)([O-])[O-].[H]O[H].[H]O[H].[H+]
Status: approved, chemically balanced.
Cross-references: MetaCyc RXN-11907; KEGG R09577
Comment: This reaction can occur spontaneously. RHEA:28627 part of RHEA:32455.

Literature: PMID:17715131
